MNXR151293: reaction in the MetaNetX namespace

Reaction: 3-deoxycapsidiol + an oxidized flavin + H2O = (+)-5-epi-aristolochene + a reduced flavin + O2
Not balanced or not checked.

The same reaction in each source database:
- MetaCyc RXN-4801: (+)-5-epi-aristolochene + dioxygen + a reduced [NADPH-hemoprotein reductase] => 3-deoxycapsidiol + H2O + an oxidized [NADPH-hemoprotein reductase]
